Signaling pathway of different DCs receptors (CLRs)
Use of Dendritic Cell Receptors as Targets for Enhancing Anti-Cancer Immune Responses. Md Kamal Hossain, et al. Cancers (Basel). 2019 Mar;11(3):418. PMC6469018, Figure 3

Signaling pathway of different DCs receptors (CLRs). Downstream signaling leads to the activation of NF-κB and pro-inflammatory cytokines.

Text mining of the figure suggests these Homo sapiens genes: SYK, CARD9, BCL10, MALT1
